KLHL15: innate immunity interactions
Curated in InnateDB. Organism: Homo sapiens.

KLHL15 interacts with CUL3 (physical association). affinity chromatography technology, PMID 21145461; affinity chromatography technology, PMID 23135275; anti tag coimmunoprecipitation, epithelial cell, embryonic kidney cell line, PMID 21145461
ZNF444 interacts with KLHL15 (physical association). anti tag coimmunoprecipitation, epithelial cell, embryonic kidney cell line, PMID 26186194
ZNF511 interacts with KLHL15 (physical association). anti tag coimmunoprecipitation, epithelial cell, embryonic kidney cell line, PMID 26186194